Probable immunoregulatory mechanisms mediated by gut microbiota as a consequence of faecal microbiota transplantation (FMT) in inflammatory bowel disease (IBD)
Immunological mechanisms underpinning faecal microbiota transplantation for the treatment of inflammatory bowel disease. M. N. Quraishi, et al. Clin Exp Immunol. 2020 Jan;199(1):24-38. PMC6904658, F2

Probable immunoregulatory mechanisms mediated by gut microbiota as a consequence of faecal microbiota transplantation (FMT) in inflammatory bowel disease (IBD). Microbiota‐derived enzymatic activities generate metabolites such as short chain fatty acids (SCFA) and kynurenines. SCFA is involved in stimulating colonic regulatory T cells (Tregs) and differentiation of naive CD4 T cells through inhibition of histone/protein deacetylases (HDACs) via specific G‐protein‐coupled receptors signalling. This results in increased histone acetylation in the forkhead box protein 3 (FoxP3) gene together with an increased FoxP3 expression. Kynurenines (tryptophan metabolites) activate the AhR pathway to polarize naive T cells into FoxP3+ Tregs. Bacteroides fragilis‐derived polysaccharide A (PSA), induces differentiation of naive CD4 T cells towards interleukin (IL)‐10‐producing Tregs or into type 1 (Tr1) regulatory T cells Tregs (FoxP3−) via plasmacytoid dendritic cell stimulation. Additionally, an increase in gut‐homing of IL‐10‐producing Treg cells and differentiation of Tregs is induced by retinoic acid generated by dendritic cells in the presence of microbial antigens.

Candidate Homo sapiens genes, from OCR of the figure and alias matching: AHR, TLR2, FOXP3, CD4, IL10
